Adcy1 (MGI:MGI:99677)
Organism: Mus musculus
Type: Gene Ontology causal activity model

Annotated activities:
- Adcy1 has adenylate cyclase activity [genetic interaction: PMID 10482244]
- Adcy1 acts causally upstream of or within long-term memory [genetic interaction: PMID 10482244]
- Adcy1 acts causally upstream of or within axonogenesis (occurs in lateral geniculate nucleus; occurs in retinal ganglion cell) [mutant phenotype: PMID 17229090]
- Adcy1 acts causally upstream of or within activation of adenylate cyclase activity [author statement supported by traceable reference: PMID 9662407]
- Adcy1 acts causally upstream of or within axonogenesis (occurs in retinal ganglion cell; occurs in superior colliculus) [mutant phenotype: PMID 17229090]
Other statements:
- Adcy1 (located in plasma membrane) [author statement supported by traceable reference: PMID 9662407]